Thenium closylate (USAN)
KEGG drug D06101

Properties
Formula: C15H20NOS. C6H4ClO3S
Exact mass: 453.0835
Mol weight: 454.01

Efficacy
Anthelmintic (veterinary)

Cross-references
CAS: 4304-40-9
PubChem: 47207759
LigandBox: D06101
NIKKAJI: J220.234D
